Pathway: 7,8-dihydroneopterin triphosphate biosynthesis
Organism: Clostridium botulinum (strain Kyoto / Type A2)

Class: Cofactor biosynthesis

Sub-pathway: 7,8-dihydroneopterin triphosphate from GTP
Step 1 of 1: GTP cyclohydrolase 1, gene folE (CLM_1797), UniProt C1FN26, EC 3.5.4.16
  GTP + H2O = 7,8-dihydroneopterin 3'-triphosphate + formate + H(+) [RHEA:17473]
  Evidence for the pathway: by sequence model
